Type: protein
Organism: Homo sapiens

Curated causal relations that act on it:
1. glutamic acid (small molecule) up-regulates the activity of [this protein] by chemical activation.
  Evidence (PMID 25042998; Homo sapiens): Metabotropic glutamate receptors are class C G-protein-coupled receptors which respond to the neurotransmitter glutamate

Regulated entity: GRM4
Identifier: Q14833
Protein name: Metabotropic glutamate receptor 4